secoboldine
organism not stated, Comparative Toxicogenomics Database, MeSH C109135

Secoboldine results in decreased susceptibility to protein modified form:
- AGT (PMID 15944212)

Interactions in context:
- secoboldine inhibits the reaction [AGT protein modified form results in increased expression of SELP protein] (PMID 15944212)
- secoboldine inhibits the reaction [AGT protein modified form results in increased secretion of CXCL2 protein] (PMID 15944212)
- secoboldine inhibits the reaction [AGT protein modified form results in increased secretion of Superoxides] (PMID 15944212)
